MNXR178109: ARCB717-RXN.c

Reaction: PHOSPHO-ARCB-ASP = PHOSPHO-ARCB717
Not balanced or not checked.
Compounds:
- PHOSPHO-ARCB-ASP (MNXM680507; seedM:cpd29484)
- PHOSPHO-ARCB717 (MNXM680509; seedM:cpd29486)

The same reaction in each source database:
- ModelSEED rxn27713 (ARCB717-RXN.c): PHOSPHO-ARCB-ASP = PHOSPHO-ARCB717
